MIR4530 (Homo sapiens): relations recorded in Comparative Toxicogenomics Database

MIR4530 is affected by 17beta-estradiol [PMID 30328349]; Arsenic [PMID 31359311]; decabromodiphenyl ether [PMID 34166751]; hydroquinone [PMID 28733890]; sodium arsenite [PMID 29207610].